Ortholog: LacI family transcriptional regulator, xylobiose transport system transcriptional regulator
KEGG ortholog K17640
Symbol: bxlR

## Functional classification
- KEGG Orthology (KO) > Brite Hierarchies > Protein families: genetic information processing > Transcription factors
- Transcription factors > Prokaryotic type > Helix-turn-helix > LacI family

## Cross-references
- COG: COG1609

## References
- Tsujibo H et al. Molecular characterization of a high-affinity xylobiose transporter of Streptomyces thermoviolaceus OPC-520 and its transcriptional regulation. J Bacteriol 186:1029-37 (2004) doi:10.1128/JB.186.4.1029-1037.2004
